Hydroxytryptophol
Mus musculus, Comparative Toxicogenomics Database, MeSH D006917

Interactions in context:
- SULT1A1 protein results in increased sulfation of Hydroxytryptophol (PMID 11181495)
